Olfr802 (MGI:MGI:3030636)
GO-CAM causal activity model. Organism: Mus musculus.

Annotated activities:
- Or6c1 acts causally upstream of or within G protein-coupled receptor signaling pathway [sequence alignment: PMID 14611657]
- Or6c1 acts causally upstream of or within sensory perception of smell [sequence alignment: PMID 14611657]
- Or6c1 has olfactory receptor activity [sequence alignment: PMID 14611657]
Other statements:
- Or6c1 (located in membrane) [sequence alignment: PMID 14611657]